MNXR99542: Enterochelin transport2 via ABC system periplasm

Reaction: H(+) [side 1] + ADP [side 1] + enterobactin [side 2] + phosphate [side 1] = ATP [side 1] + enterobactin [side 1] + H2O [side 1]
Mass and charge balanced. Transport between compartments.

The same reaction in each source database:
- BiGG FEENTER2tpp (Enterochelin transport2 via ABC system periplasm): ADP C10H12N5O10P2 [cytosol] + H+ [cytosol] + Phosphate [cytosol] + Enterochelin [periplasm] = ATP C10H12N5O13P3 [cytosol] + Enterochelin [cytosol] + H2O H2O [cytosol]
